A KEGG ortholog group

## Pathways
* mTOR signaling pathway (map04150)
* Central carbon metabolism in cancer (map05230)

## Functional classification
* KEGG Orthology (KO) > Brite Hierarchies > Protein families: signaling and cellular processes > Transporters
* Transporters > Solute carrier family (SLC) > SLC7: Cationic amino acid transporter/glycoprotein-associated

The ortholog described above: solute carrier family 7 (L-type amino acid transporter), member 5
KEGG ortholog K13780
Symbol: SLC7A5, LAT1

## Genes in model organisms
* Homo sapiens (human): SLC7A5
* Mus musculus (house mouse): Slc7a5
* Drosophila melanogaster (fruit fly): JhI-21, mnd, gb
* Caenorhabditis elegans (nematode): aat-2
* Rattus norvegicus (rat): Slc7a5
* Danio rerio (zebrafish): slc7a5

## Cross-references
* GO: 0015175
* TC: 2.A.3.8.1 2.A.3.8.2 2.A.3.8.25

## References
* Prasad PD et al. Human LAT1, a subunit of system L amino acid transporter: molecular cloning and transport function. Biochem Biophys Res Commun 255:283-8 (1999) doi:10.1006/bbrc.1999.0206
